Level of organisation: Individual
Component: process reproductive process (GO:0022414), action increased
Upstream events: induced spawning; Induced parturition
Downstream events: Increased, Population

Name: Increased, Reproductive Success
Key event 1163, AOP-Wiki

Part of:
- 5-hydroxytryptamine transporter (5-HTT) inhibition leading to population increase (AOP 195, as key event)
- 5-hydroxytryptamine transporter inhibition leading to increased reproductive success and population increase (AOP 204, as adverse outcome)